Organism: Salmonella choleraesuis (strain SC-B67)

Sub-pathway: CMP-3-deoxy-D-manno-octulosonate from 3-deoxy-D-manno-octulosonate and CTP
Step 1 of 1: 3-deoxy-manno-octulosonate cytidylyltransferase, gene kdsB (SCH_0945), UniProt Q57R10, EC 2.7.7.38
  3-deoxy-alpha-D-manno-oct-2-ulosonate + CTP = CMP-3-deoxy-beta-D-manno-octulosonate + diphosphate [RHEA:23448]
  Location: Cytoplasm
  Evidence for the pathway: by sequence model

Pathway: CMP-3-deoxy-D-manno-octulosonate biosynthesis (nucleotide-sugar biosynthesis) in Salmonella choleraesuis (strain SC-B67).
